TRAF6 mediated IRF7 activation in TLR7/8 or 9 signaling

Organism: Homo sapiens
Source: Reactome R-HSA-975110

In plasmacytoid dendritic cell induction of type I IFNs critically depends on IFN regulatory factor 7 in TLR7 and 9 signaling (Honda et al 2005). IRF-7, but not IRF3, interacts with MyD88, TRAF6, and IRAKs and translocates to the nucleus upon phosphorylation (Kawai et al 2004; Uematsu et al 2005).
TLR7/8 signaling was shown to induce IRF5 activation along with IRF7 [Schoenemeyer et al 2005], while IRF8 [Tsujimura H et al 2004] and IRF1 were reported to be implicated in TLR9 signaling.
References, PMID: 15361868, 16497588, 15153500, 11070172, 16214811, 15767370

Parent pathway: MyD88 dependent cascade initiated on endosome

Steps in order:

Reaction 1: TRAF6 interacts with IRF7 upon TLR7/8 or 9 activation
Reaction: TRAF6:p-3S,3T-IRAK1:p-S,2T-IRAK4:oligo-MyD88:activated TLR7/8 or 9 [endosome membrane] + 4 IRF7 [cytosol] => IRF7:TRAF6:p-3S,3T-IRAK1:p-S,2T-IRAK4:oligo-MyD88:activated TLR7/8 or 9 [endosome membrane]
Upon TLR7/8 or 9 stimulation IRF7, but not IRF3, forms a signaling complex with MyD88, TRAF6[Honda K et al 2004, Kawai T et al 2004], IRAK1 [Uematsu S et al 2005], Also IRAK4 was shown to mediate IRF7 activation[Honda K et al 2004].
Where:
  TRAF6:p-3S,3T-IRAK1:p-S,2T-IRAK4:oligo-MyD88:activated TLR7/8 or 9 = complex of p-3S,3T-IRAK1:p-S,2T-IRAK4:oligo-MyD88:activated TLR7/8 or 9, 4 TRAF6
  p-3S,3T-IRAK1:p-S,2T-IRAK4:oligo-MyD88:activated TLR7/8 or 9 = complex of 4 p-2S,S376,T,T209,T387-IRAK1, p-S,2T-IRAK4:oligo-MyD88:activated TLR7/8 or 9 receptor
  p-2S,S376,T,T209,T387-IRAK1: with O-phospho-L-threonine at 387, O-phospho-L-serine at 376, O-phospho-L-threonine at 209, 2 x O-phospho-L-serine, O-phospho-L-threonine
  p-S,2T-IRAK4:oligo-MyD88:activated TLR7/8 or 9 receptor = complex of 4 IRAK4(phosphorylated), oligo-MyD88:activated TLR7-9
  IRAK4(phosphorylated): with O-phospho-L-threonine at 342, O-phospho-L-threonine at 345, O-phospho-L-serine at 346
  oligo-MyD88:activated TLR7-9 = complex of MyD88 oligomer, Activated TLR7-9 homodimers
  MyD88 oligomer = complex of 6 MyD88
  Activated TLR7-9 homodimers = any of C-ter TLR7 dimer:TLR7, TLR8 ligands, C-ter TLR9 dimer:unmethylated CpG DNA, G analog:C-ter TLR7 dimer
  C-ter TLR7 dimer:TLR7, TLR8 ligands = complex of C-ter TLR7 dimer, TLR7, TLR8 ligands
  C-ter TLR7 dimer = complex of 2 C-ter TLR7
  TLR7, TLR8 ligands = any of GU-rich ssRNA, Imidazoquinoline compounds
  GU-rich ssRNA = any of SARS-CoV-1 GU-rich ssRNA, HIV1 GU-rich ssRNA, Influenza GU-rich ssRNA, SARS-CoV-2 GU-rich ssRNA
  Imidazoquinoline compounds = any of R-848, IMIQ
  R-848 = resiquimod
  IMIQ = imiquimod
  C-ter TLR9 dimer:unmethylated CpG DNA = complex of C-ter-TLR9 dimer, Unmethylated CpG DNA
  C-ter-TLR9 dimer = complex of 2 TLR9(?-1032)
  G analog:C-ter TLR7 dimer = complex of G analog, C-ter TLR7 dimer
  G analog = any of 2',3'-cyclic GMP, Gua-Rib, 8-OHdG, dG
  Gua-Rib = guanosine
  8-OHdG = 8-hydroxy-2'-deoxyguanosine
  dG = 2'-deoxyguanosine
  IRF7:TRAF6:p-3S,3T-IRAK1:p-S,2T-IRAK4:oligo-MyD88:activated TLR7/8 or 9 = complex of 4 IRF7, TRAF6:p-3S,3T-IRAK1:p-S,2T-IRAK4:oligo-MyD88:activated TLR7/8 or 9
References, PMID: 15361868, 15492225, 15767370
Follows, from another pathway: TRAF6 binds to hp- IRAK1/or p-IRAK2:p-IRAK4:MyD88:activated TLR7/8 or 9 (in MyD88 dependent cascade initiated on endosome)
Next: step 2, step 5

Reaction 2: Phosphorylation and release of IRF7 upon TLR7/8 or 9 activation
Reaction: IRF7:TRAF6:p-3S,3T-IRAK1:p-S,2T-IRAK4:oligo-MyD88:activated TLR7/8 or 9 [endosome membrane] + 8 ATP [cytosol] => 4 p-S477,479-IRF7 [cytosol] + 8 ADP [cytosol] + TRAF6:p-3S,3T-IRAK1:p-S,2T-IRAK4:oligo-MyD88:activated TLR7/8 or 9 [endosome membrane]
IRF7 is phosphorylated on Ser477 and Ser479 residues [Lin R et al 2000] . IRAK1[Uematsu et al 2005] and IKK alpha[Hoshino et al 2006] are thought to mediate the phosphorylation upon TLR7/8/9 activation.
Where:
  p-S477,479-IRF7: with O-phospho-L-serine at 477, O-phospho-L-serine at 479
References, PMID: 18710948, 20200270, 10893229, 16612387, 11073981, 15767370
Next: step 3

Reaction 3: Dimerization of p-IRF7
Reaction: 2 p-S477,479-IRF7 => p-2S-IRF7:p-2S-IRF7
Location: cytosol
Phosphorylation stimulates the C-terminal autoinhibitory domain of IRF7 to attain a highly extended conformation triggering dimerization through extensive contacts to a second IRF7 subunit.
Where:
  p-2S-IRF7:p-2S-IRF7 = complex of 2 p-S477,479-IRF7
References, PMID: 11073981, 20043992
Follows, from another pathway: Phosphorylation and release of IRF7 (in TRAF6 mediated IRF7 activation)
Next: step 4
Leads on, in another pathway, to: p-IRF7:p-IRF7 translocates to the nucleus (in DEx/H-box helicases activate type I IFN and inflammatory cytokines production)

Reaction 4: Translocation of p-IRF7:p-IRF7 to nucleus
Reaction: p-2S-IRF7:p-2S-IRF7 [cytosol] => 2xp-S477,S479-IRF7 [nucleoplasm]
p-IRF7 dimers are then transported into the nucleus and assemble with the coactivator CBP/p300 to activate transcription of type I interferons and other target genes.
Where:
  2xp-S477,S479-IRF7 = complex of 2 p-S477,S479-IRF7
  p-S477,S479-IRF7: with O-phospho-L-serine at 477, O-phospho-L-serine at 479
References, PMID: 11073981, 20043992
Leads on, in another pathway, to: p-IRF7 dimer interacts with coactivator CBP/p300 (in TRAF6 mediated IRF7 activation)

Reaction 5: TRAF6 ubiquitinqtes IRF7 within the activated TLR7/8 or 9 complex
Reaction: IRF7:TRAF6:p-3S,3T-IRAK1:p-S,2T-IRAK4:oligo-MyD88:activated TLR7/8 or 9 [endosome membrane] + 4 K63polyUb [cytosol] + UBE2N:UBE2V1 [cytosol] => K63-linked poly-Ub-IRF7:TRAF6:p-3S,3T-IRAK1:p-S,2T-IRAK4:oligo-MyD88:activated TLR7/8 or 9. [endosome membrane] + UBE2N:UBE2V1 [cytosol]
Catalyst: IRF7:TRAF6:p-3S,3T-IRAK1:p-S,2T-IRAK4:oligo-MyD88:activated TLR7/8 or 9 [endosome membrane], ubiquitin-protein transferase activity (active unit: TRAF6) (EC 6.3.2.19)
TRAF6 E3 ubiquitin ligase activity was shown to be essential for IRF7 activation, although the role of TRAF6-dependent ubiquitination remains unclear [Kawai T et al 2004]. It has been demonstrated that IRF7 is ubiquitinated by TRAF6 at multiple sites both in vitro and in vivo[Ning et al 2008].It has been also shown that K63-linked ubiquitination of IRF7 is independent of its C-terminal functional phosphorylation sites.
Where:
  UBE2N:UBE2V1 = complex of UBE2V1, UBE2N(1-152)
  K63-linked poly-Ub-IRF7:TRAF6:p-3S,3T-IRAK1:p-S,2T-IRAK4:oligo-MyD88:activated TLR7/8 or 9. = complex of TRAF6:p-3S,3T-IRAK1:p-S,2T-IRAK4:oligo-MyD88:activated TLR7/8 or 9, 4 K63polyUb-IRF7
  K63polyUb-IRF7: with ubiquitinylated lysine
References, PMID: 18710948, 15361868

Genes (9): IRAK1, IRAK4, IRF7, MYD88, TLR7, TLR9, TRAF6, UBE2N, UBE2V1